Curated chemical-gene interactions, Comparative Toxicogenomics Database
Organism: organism not stated

Interactions in context:
- the compound affects the activity of [ABCC9 protein binds to KCNJ8 protein] (PMID 20505525)
- the compound results in increased activity of [ABCC9 protein binds to KCNJ8 protein] (PMID 27890915)

Compound: natakalim (MeSH C556401)
